MNXR194366: reaction in the MetaNetX namespace

Reaction: aculene B (MNXM1119294) + 2-oxoglutarate (MNXM1368744) + O2 (MNXM735438) = aculene A (MNXM1119295) + CO2 (MNXM13) + succinate (MNXM25) + H2O (WATER)
Mass and charge balanced.
Compounds:
- aculene B (MNXM1119294; chebi:155913), C19H28NO3, charge 1, SMILES CCC1=CC(=O)[C@@]2(C)[C@@H](OC(=O)[C@@H]3CCC[NH2+]3)CC(C)=CC[C@H]12
- 2-oxoglutarate (MNXM1368744; chebi:16810), C5H4O5, charge -2, SMILES O=C([O-])CCC(=O)C(=O)[O-]
- O2 (MNXM735438; chebi:15379), O2, charge 0, SMILES O=O
- aculene A (MNXM1119295; chebi:155914), C19H26NO3, charge 1, SMILES CCC1=CC(=O)[C@]2(C)C1=CC=C(C)C[C@@H]2OC(=O)[C@@H]1CCC[NH2+]1
- CO2 (MNXM13; chebi:16526), CO2, charge 0, SMILES O=C=O
- succinate (MNXM25; chebi:30031), C4H4O4, charge -2, SMILES O=C([O-])CCC(=O)[O-]
- H2O (WATER; mnx:WATER), H2O, charge 0, SMILES [H]O[H]

The same reaction in each source database:
- Rhea 65116: aculene B + 2-oxoglutarate + O2 = aculene A + succinate + CO2 + H2O
